Pathway: pyridoxal 5'-phosphate biosynthesis
Organism: Ginkgo biloba (Ginkgo) (Maidenhair tree)

Class: Cofactor biosynthesis

Member: Probable pyridoxal 5'-phosphate synthase subunit PDX1, gene PDX1, UniProt Q9AT63, EC 4.3.3.6
  aldehydo-D-ribose 5-phosphate + D-glyceraldehyde 3-phosphate + L-glutamine = pyridoxal 5'-phosphate + L-glutamate + phosphate + 3 H2O + H(+) [RHEA:31507]
  Function: Catalyzes the formation of pyridoxal 5'-phosphate from ribose 5-phosphate (RBP), glyceraldehyde 3-phosphate (G3P) and ammonia. The ammonia is provided by PDX2. Can also use ribulose 5-phosphate and dihydroxyacetone phosphate as substrates, resulting from enzyme-catalyzed isomerization of RBP and G3P, respectively. Also plays an indirect role in resistance to singlet oxygen-generating photosensitizers.
